L-threonine biosynthesis in Burkholderia mallei (strain ATCC 23344)

Class: Amino-acid biosynthesis

Sub-pathway: L-threonine from L-aspartate
Step 4 of 5: Homoserine kinase, gene thrB (BMAA0307), UniProt Q62DV9, EC 2.7.1.39
  L-homoserine + ATP = O-phospho-L-homoserine + ADP + H(+) [RHEA:13985]
  Evidence for the pathway: by sequence model
